D-Glyceraldehyde 3-phosphate = Dihydroxy-acetone phosphate ( Fructose and Mannose metabolism )
Source: INOH, through Pathway Commons. Organism: Homo sapiens.
These relations were computed from reaction records, so a cited paper may support only one of the underlying steps. Where INOH names a whole class, such as kinases, every member is listed, tested or not.

Network:
dihydroxyacetone phosphate is used to produce D-glyceraldehyde 3-phosphate.
D-glyceraldehyde 3-phosphate is used to produce dihydroxyacetone phosphate.

Genes (0): 
Small molecules (2): D-glyceraldehyde 3-phosphate; dihydroxyacetone phosphate